Organism: Homo sapiens

Complexes listed under this subunit:
1. [this subunit] x2 [PDB; PDB:6lr6, PDB:6lpf, PDB:2wfd]

Subunit: LARS1